Pathway figure: Brinker repressor system regulates injury-induced nociceptive sensitization in Drosophila melanogaster
Paper: The brinker repressor system regulates injury-induced nociceptive sensitization in Drosophila melanogaster. Aidan McParland, et al. Mol Pain. 2021;17:17448069211037401. PMC8375337, F1
Text mining of the figure suggests these Drosophila melanogaster genes: sax, gbb, dpp, put, wit, tkv, Mad, Med, shn, brk

Caption: Schematic of injury-induced nociceptor sensitization via the Bone Morphogenetic Protein (BMP) Pathway. Injury by ultraviolet light activates the BMP signaling pathway including ligands, receptors, transducers, other mediators and, as demonstrated by the described experiments, the transcriptional repressor Brinker (Brk) and recruited activator Schnurri (Shn). In response, transcription of effector genes is regulated to sensitize the nociceptor and thereby promote healing.
